Curated chemical-gene interactions, Comparative Toxicogenomics Database (part 3 of 4)
Organism: Rattus norvegicus

- the compound results in increased inflammatory response, in Kidney (PMID 37718616)
- bisphenol A promotes the reaction [the compound results in decreased isocitrate dehydrogenase (NAD+) activity], in Kidney (PMID 37718616)
- the compound results in decreased isocitrate dehydrogenase (NAD+) activity, in Kidney (PMID 37718616)
- the compound promotes the reaction [cupric nitrilotriacetate results in increased L-aspartate:2-oxoglutarate aminotransferase activity], in Serum (PMID 36305384)
- the compound promotes the reaction [cupric nitrilotriacetate results in increased leukocyte migration involved in inflammatory response], in Liver (PMID 36305384)
- bisphenol A promotes the reaction [[the compound affects lipid catabolic process] which results in increased abundance of Malondialdehyde], in Kidney (PMID 32172062)
- naringin inhibits the reaction [bisphenol A promotes the reaction [[the compound affects lipid catabolic process] which results in increased abundance of Malondialdehyde]], in Kidney (PMID 32172062)
- naringin inhibits the reaction [[the compound affects lipid catabolic process] which results in increased abundance of Malondialdehyde], in Heart (PMID 32810514)
- naringin inhibits the reaction [[the compound affects lipid catabolic process] which results in increased abundance of Malondialdehyde], in Kidney (PMID 32172062)
- naringin inhibits the reaction [[[the compound co-treated with bisphenol A] affects lipid catabolic process] which results in increased abundance of Malondialdehyde], in Heart (PMID 32810514)
- naringin inhibits the reaction [the compound promotes the reaction [[bisphenol A affects lipid catabolic process] which results in increased abundance of Malondialdehyde]], in Kidney (PMID 32172062)
- the compound affects lipid catabolic process, in Heart (PMID 32810514)
- the compound affects lipid catabolic process, in Kidney (PMID 32172062)
- [the compound affects lipid catabolic process] which results in increased abundance of Malondialdehyde, in Heart (PMID 32810514)
- [the compound affects lipid catabolic process] which results in increased abundance of Malondialdehyde, in Kidney (PMID 32172062)
- [the compound co-treated with bisphenol A] affects lipid catabolic process, in Heart (PMID 32810514)
- [[the compound co-treated with bisphenol A] affects lipid catabolic process] which results in increased abundance of Malondialdehyde, in Heart (PMID 32810514)
- the compound inhibits the reaction [caffeic acid inhibits the reaction [[Ethanol affects lipid catabolic process] which results in increased abundance of Malondialdehyde]], in Stomach (PMID 33301711)
- the compound promotes the reaction [[bisphenol A affects lipid catabolic process] which results in increased abundance of Malondialdehyde], in Kidney (PMID 32172062)
- bisphenol A promotes the reaction [[the compound results in increased lipid oxidation] which results in increased abundance of Thiobarbituric Acid Reactive Substances], in Serum (PMID 34797181)
- bisphenol A promotes the reaction [[the compound results in increased lipid oxidation] which results in increased abundance of Thiobarbituric Acid Reactive Substances], in Aorta (PMID 34797181)
- bisphenol A promotes the reaction [[the compound results in increased lipid oxidation] which results in increased abundance of Thiobarbituric Acid Reactive Substances], in Heart (PMID 34797181)
- bisphenol A promotes the reaction [[the compound results in increased lipid oxidation] which results in increased abundance of Thiobarbituric Acid Reactive Substances], in Liver (PMID 34797181)
- bisphenol A promotes the reaction [[the compound results in increased lipid oxidation] which results in increased abundance of Thiobarbituric Acid Reactive Substances], in Kidney (PMID 34797181)
- [bisphenol F co-treated with bisphenol S co-treated with bisphenol B] promotes the reaction [[the compound results in increased lipid oxidation] which results in increased abundance of Malondialdehyde], in Corpus Striatum (PMID 39577800)
- naringin inhibits the reaction [[the compound co-treated with bisphenol A] results in increased lipid oxidation], in Plasma (PMID 32428650)
- naringin inhibits the reaction [[[the compound co-treated with bisphenol A] results in increased lipid oxidation] which results in increased abundance of Malondialdehyde], in Plasma (PMID 32428650)
- naringin inhibits the reaction [the compound results in increased lipid oxidation], in Plasma (PMID 32428650)
- naringin inhibits the reaction [[the compound results in increased lipid oxidation] which results in increased abundance of Malondialdehyde], in Plasma (PMID 32428650)
- [the compound co-treated with bisphenol A co-treated with naringin] results in increased lipid oxidation, in Plasma (PMID 32428650)
- [[the compound co-treated with bisphenol A co-treated with naringin] results in increased lipid oxidation] which results in increased abundance of Malondialdehyde, in Plasma (PMID 32428650)
- [the compound co-treated with bisphenol A] results in increased lipid oxidation, in Plasma (PMID 32428650)
- [[the compound co-treated with bisphenol A] results in increased lipid oxidation] which results in increased abundance of Malondialdehyde, in Plasma (PMID 32428650)
- the compound promotes the reaction [[bisphenol F co-treated with bisphenol S co-treated with bisphenol B] results in increased lipid oxidation], in Corpus Striatum (PMID 39577800)
- the compound promotes the reaction [[[bisphenol F co-treated with bisphenol S co-treated with bisphenol B] results in increased lipid oxidation] which results in increased abundance of Malondialdehyde], in Corpus Striatum (PMID 39577800)
- the compound promotes the reaction [[cupric nitrilotriacetate results in increased lipid oxidation] which results in increased abundance of Malondialdehyde], in Liver (PMID 36305384)
- the compound promotes the reaction [[cupric nitrilotriacetate results in increased lipid oxidation] which results in increased abundance of Malondialdehyde], in Kidney (PMID 36305384)
- the compound results in increased lipid oxidation, in Plasma (PMID 32428650, 32479886)
- the compound results in increased lipid oxidation, in Testis (PMID 32479886)
- the compound results in increased lipid oxidation, in Penis (PMID 32479886)
- the compound results in increased lipid oxidation, in Serum (PMID 34797181)
- the compound results in increased lipid oxidation, in Aorta (PMID 34797181)
- the compound results in increased lipid oxidation, in Heart (PMID 34797181)
- the compound results in increased lipid oxidation, in Lung (PMID 34797181)
- the compound results in increased lipid oxidation, in Liver (PMID 34797181)
- the compound results in increased lipid oxidation, in Pancreas (PMID 34797181)
- the compound results in increased lipid oxidation, in Spleen (PMID 34797181)
- the compound results in increased lipid oxidation, in Kidney (PMID 34797181)
- the compound results in increased lipid oxidation, in Brain (PMID 34797181)
- the compound results in increased lipid oxidation, in Cerebellum (PMID 32772714)
- the compound results in increased lipid oxidation, in Cerebral Cortex (PMID 32772714)
- the compound results in increased lipid oxidation, in Corpus Striatum (PMID 39577800)
- [the compound results in increased lipid oxidation] which results in increased abundance of Malondialdehyde, in Plasma (PMID 32428650, 32479886)
- [the compound results in increased lipid oxidation] which results in increased abundance of Malondialdehyde, in Testis (PMID 32479886)
- [the compound results in increased lipid oxidation] which results in increased abundance of Malondialdehyde, in Penis (PMID 32479886)
- [the compound results in increased lipid oxidation] which results in increased abundance of Malondialdehyde, in Cerebellum (PMID 32772714)
- [the compound results in increased lipid oxidation] which results in increased abundance of Malondialdehyde, in Cerebral Cortex (PMID 32772714)
- [the compound results in increased lipid oxidation] which results in increased abundance of Malondialdehyde, in Corpus Striatum (PMID 39577800)
- [the compound results in increased lipid oxidation] which results in increased abundance of Thiobarbituric Acid Reactive Substances, in Serum (PMID 34797181)
- [the compound results in increased lipid oxidation] which results in increased abundance of Thiobarbituric Acid Reactive Substances, in Aorta (PMID 34797181)
- [the compound results in increased lipid oxidation] which results in increased abundance of Thiobarbituric Acid Reactive Substances, in Heart (PMID 34797181)
- [the compound results in increased lipid oxidation] which results in increased abundance of Thiobarbituric Acid Reactive Substances, in Lung (PMID 34797181)
- [the compound results in increased lipid oxidation] which results in increased abundance of Thiobarbituric Acid Reactive Substances, in Liver (PMID 34797181)
- [the compound results in increased lipid oxidation] which results in increased abundance of Thiobarbituric Acid Reactive Substances, in Pancreas (PMID 34797181)
- [the compound results in increased lipid oxidation] which results in increased abundance of Thiobarbituric Acid Reactive Substances, in Spleen (PMID 34797181)
- [the compound results in increased lipid oxidation] which results in increased abundance of Thiobarbituric Acid Reactive Substances, in Kidney (PMID 34797181)
- [the compound results in increased lipid oxidation] which results in increased abundance of Thiobarbituric Acid Reactive Substances, in Brain (PMID 34797181)
- Sildenafil Citrate inhibits the reaction [the compound results in increased lipid oxidation], in Plasma (PMID 32479886)
- Sildenafil Citrate inhibits the reaction [the compound results in increased lipid oxidation], in Testis (PMID 32479886)
- Sildenafil Citrate inhibits the reaction [the compound results in increased lipid oxidation], in Penis (PMID 32479886)
- Sildenafil Citrate inhibits the reaction [[the compound results in increased lipid oxidation] which results in increased abundance of Malondialdehyde], in Plasma (PMID 32479886)
- Sildenafil Citrate inhibits the reaction [[the compound results in increased lipid oxidation] which results in increased abundance of Malondialdehyde], in Testis (PMID 32479886)
- Sildenafil Citrate inhibits the reaction [[the compound results in increased lipid oxidation] which results in increased abundance of Malondialdehyde], in Penis (PMID 32479886)
- tangeretin inhibits the reaction [the compound results in increased lipid oxidation], in Plasma (PMID 32479886)
- tangeretin inhibits the reaction [the compound results in increased lipid oxidation], in Testis (PMID 32479886)
- tangeretin inhibits the reaction [the compound results in increased lipid oxidation], in Penis (PMID 32479886)
- tangeretin inhibits the reaction [[the compound results in increased lipid oxidation] which results in increased abundance of Malondialdehyde], in Plasma (PMID 32479886)
- tangeretin inhibits the reaction [[the compound results in increased lipid oxidation] which results in increased abundance of Malondialdehyde], in Testis (PMID 32479886)
- tangeretin inhibits the reaction [[the compound results in increased lipid oxidation] which results in increased abundance of Malondialdehyde], in Penis (PMID 32479886)
- thymoquinone inhibits the reaction [[bisphenol F co-treated with bisphenol S co-treated with bisphenol B] promotes the reaction [[the compound results in increased lipid oxidation] which results in increased abundance of Malondialdehyde]], in Corpus Striatum (PMID 39577800)
- thymoquinone inhibits the reaction [the compound promotes the reaction [[[bisphenol F co-treated with bisphenol S co-treated with bisphenol B] results in increased lipid oxidation] which results in increased abundance of Malondialdehyde]], in Corpus Striatum (PMID 39577800)
- thymoquinone inhibits the reaction [[the compound results in increased lipid oxidation] which results in increased abundance of Malondialdehyde], in Corpus Striatum (PMID 39577800)
- alpha-Linolenic Acid inhibits the reaction [[Cholesterol, Dietary co-treated with the compound] affects lipoprotein metabolic process], in Blood (PMID 29423081)
- [Cholesterol, Dietary co-treated with the compound] affects lipoprotein metabolic process, in Blood (PMID 29423081)
- Particulate Matter promotes the reaction [[Cholesterol, Dietary co-treated with the compound] affects lipoprotein metabolic process], in Blood (PMID 29423081)
- naringin inhibits the reaction [[bisphenol A co-treated with the compound] results in decreased locomotion involved in locomotory behavior] (PMID 32810514)
- naringin inhibits the reaction [the compound results in decreased locomotion involved in locomotory behavior] (PMID 32810514)
- [the compound co-treated with bisphenol A] results in decreased locomotion involved in locomotory behavior (PMID 32810514)
- the compound results in decreased locomotion involved in locomotory behavior (PMID 32810514)
- bisphenol A promotes the reaction [the compound results in decreased malate dehydrogenase activity], in Kidney (PMID 37718616)
- the compound results in decreased malate dehydrogenase activity, in Kidney (PMID 37718616)
- the compound promotes the reaction [[Carbon Tetrachloride results in increased membrane lipid catabolic process] which results in increased abundance of Malondialdehyde], in Liver (PMID 27758841)
- [bisphenol F co-treated with bisphenol S co-treated with bisphenol B co-treated with the compound] results in increased monoamine oxidase activity, in Corpus Striatum (PMID 39577800)
- [[bisphenol F co-treated with bisphenol S co-treated with bisphenol B co-treated with the compound] results in increased monoamine oxidase activity] which results in increased activity of MAOA protein, in Corpus Striatum (PMID 39577800)
- the compound results in increased monoamine oxidase activity, in Corpus Striatum (PMID 39577800)
- [the compound results in increased monoamine oxidase activity] which results in increased activity of MAOA protein, in Corpus Striatum (PMID 39577800)
- thymoquinone inhibits the reaction [[[bisphenol F co-treated with bisphenol S co-treated with bisphenol B co-treated with the compound] results in increased monoamine oxidase activity] which results in increased activity of MAOA protein], in Corpus Striatum (PMID 39577800)
- thymoquinone inhibits the reaction [[the compound results in increased monoamine oxidase activity] which results in increased activity of MAOA protein], in Corpus Striatum (PMID 39577800)
- Arginine inhibits the reaction [the compound inhibits the reaction [Raloxifene Hydrochloride inhibits the reaction [15-Hydroxy-11 alpha,9 alpha-(epoxymethano)prosta-5,13-dienoic Acid results in increased muscle contraction]]], in Aorta (PMID 28138957)
- [the compound co-treated with Raloxifene Hydrochloride] inhibits the reaction [15-Hydroxy-11 alpha,9 alpha-(epoxymethano)prosta-5,13-dienoic Acid results in increased muscle contraction], in Aorta (PMID 28138957)
- the compound inhibits the reaction [Lipopolysaccharides inhibits the reaction [15-Hydroxy-11 alpha,9 alpha-(epoxymethano)prosta-5,13-dienoic Acid results in increased muscle contraction]], in Aorta (PMID 28138957)
- the compound inhibits the reaction [Raloxifene Hydrochloride inhibits the reaction [15-Hydroxy-11 alpha,9 alpha-(epoxymethano)prosta-5,13-dienoic Acid results in increased muscle contraction]], in Aorta (PMID 28138957)
- [the compound co-treated with bisphenol A co-treated with naringin] results in increased negative regulation of ATP-dependent activity, in Penis (PMID 32428650)
- the compound results in increased negative regulation of blood pressure, in Penis (PMID 32479886)
- tangeretin inhibits the reaction [the compound results in increased negative regulation of blood pressure], in Penis (PMID 32479886)
- the compound results in increased negative regulation of brood size (PMID 34102242)
- terutroban inhibits the reaction [the compound results in increased negative regulation of brood size] (PMID 34102242)
- the compound results in increased negative regulation of flagellated sperm motility, in Spermatozoa (PMID 32479886)
- Sildenafil Citrate inhibits the reaction [the compound results in increased negative regulation of flagellated sperm motility], in Spermatozoa (PMID 32479886)
- tangeretin inhibits the reaction [the compound results in increased negative regulation of flagellated sperm motility], in Spermatozoa (PMID 32479886)
- Atrasentan inhibits the reaction [the compound results in increased negative regulation of heart rate], in Heart (PMID 34102242)
- Methyldopa inhibits the reaction [the compound results in increased negative regulation of heart rate], in Heart (PMID 34102242)
- the compound results in increased negative regulation of heart rate, in Heart (PMID 34102242)
- terutroban inhibits the reaction [the compound results in increased negative regulation of heart rate], in Heart (PMID 34102242)
- the compound results in increased negative regulation of hippocampal neuron apoptotic process, in Hippocampus, Neurons (PMID 18675883)
- [the compound co-treated with bisphenol A co-treated with naringin] results in increased negative regulation of hydrolase activity, in Penis (PMID 32428650)
- [the compound co-treated with naringin] results in increased negative regulation of hydrolase activity, in Penis (PMID 32428650)
- naringin inhibits the reaction [[the compound co-treated with bisphenol A] results in increased negative regulation of nitric oxide biosynthetic process], in Penis (PMID 32428650)
- naringin inhibits the reaction [[[the compound co-treated with bisphenol A] results in increased negative regulation of nitric oxide biosynthetic process] which results in decreased abundance of Nitrogen Oxides], in Penis (PMID 32428650)
- naringin inhibits the reaction [the compound results in increased negative regulation of nitric oxide biosynthetic process], in Penis (PMID 32428650)
- naringin inhibits the reaction [[the compound results in increased negative regulation of nitric oxide biosynthetic process] which results in decreased abundance of Nitrogen Oxides], in Penis (PMID 32428650)
- [the compound co-treated with bisphenol A] results in increased negative regulation of nitric oxide biosynthetic process, in Penis (PMID 32428650)
- [[the compound co-treated with bisphenol A] results in increased negative regulation of nitric oxide biosynthetic process] which results in decreased abundance of Nitrogen Oxides, in Penis (PMID 32428650)
- [the compound co-treated with naringin] results in increased negative regulation of nitric oxide biosynthetic process, in Penis (PMID 32428650)
- [[the compound co-treated with naringin] results in increased negative regulation of nitric oxide biosynthetic process] which results in decreased abundance of Nitrogen Oxides, in Penis (PMID 32428650)
- the compound results in increased negative regulation of nitric oxide biosynthetic process, in Plasma (PMID 32479886)
- the compound results in increased negative regulation of nitric oxide biosynthetic process, in Penis (PMID 32428650)
- [the compound results in increased negative regulation of nitric oxide biosynthetic process] which results in decreased abundance of Nitrogen Oxides, in Plasma (PMID 32479886)
- [the compound results in increased negative regulation of nitric oxide biosynthetic process] which results in decreased abundance of Nitrogen Oxides, in Penis (PMID 32428650)
- Sildenafil Citrate inhibits the reaction [the compound results in increased negative regulation of nitric oxide biosynthetic process], in Plasma (PMID 32479886)
- Sildenafil Citrate inhibits the reaction [[the compound results in increased negative regulation of nitric oxide biosynthetic process] which results in decreased abundance of Nitrogen Oxides], in Plasma (PMID 32479886)
- tangeretin inhibits the reaction [the compound results in increased negative regulation of nitric oxide biosynthetic process], in Plasma (PMID 32479886)
- tangeretin inhibits the reaction [[the compound results in increased negative regulation of nitric oxide biosynthetic process] which results in decreased abundance of Nitrogen Oxides], in Plasma (PMID 32479886)
- the compound results in increased negative regulation of nitric-oxide synthase activity, in Aorta (PMID 32464219, 32738273)
- the compound results in increased negative regulation of nitric-oxide synthase activity, in Mesenteric Arteries (PMID 32738273)
- [alpha-Linolenic Acid results in increased negative regulation of response to nutrient levels] results in decreased susceptibility to [Cholesterol, Dietary co-treated with the compound], in Brain, Blood Vessels (PMID 29423081)
- the compound results in increased negative regulation of testosterone secretion, in Serum (PMID 32479886)
- Sildenafil Citrate inhibits the reaction [the compound results in increased negative regulation of testosterone secretion], in Serum (PMID 32479886)
- tangeretin inhibits the reaction [the compound results in increased negative regulation of testosterone secretion], in Serum (PMID 32479886)
- Atrasentan inhibits the reaction [the compound results in increased negative regulation of urine volume], in Urine (PMID 34102242)
- Methyldopa inhibits the reaction [the compound results in increased negative regulation of urine volume], in Urine (PMID 34102242)
- the compound results in increased negative regulation of urine volume, in Urine (PMID 34102242)
- terutroban inhibits the reaction [the compound results in increased negative regulation of urine volume], in Urine (PMID 34102242)
- [bisphenol B co-treated with bisphenol F co-treated with bisphenol S co-treated with the compound] results in decreased neuron differentiation, in Corpus Striatum (PMID 39577800)
- [[bisphenol B co-treated with bisphenol F co-treated with bisphenol S co-treated with the compound] results in decreased neuron differentiation] which results in decreased expression of RBFOX3 protein, in Corpus Striatum (PMID 39577800)
- the compound results in decreased neuron differentiation, in Corpus Striatum (PMID 39577800)
- [the compound results in decreased neuron differentiation] which results in decreased expression of RBFOX3 protein, in Corpus Striatum (PMID 39577800)
- thymoquinone inhibits the reaction [[[bisphenol B co-treated with bisphenol F co-treated with bisphenol S co-treated with the compound] results in decreased neuron differentiation] which results in decreased expression of RBFOX3 protein], in Corpus Striatum (PMID 39577800)
- thymoquinone inhibits the reaction [[the compound results in decreased neuron differentiation] which results in decreased expression of RBFOX3 protein], in Corpus Striatum (PMID 39577800)
- the compound affects nitrate metabolic process, in Muscle, Skeletal, Mitochondria (PMID 19730754)
- [the compound affects nitrate metabolic process] which results in increased abundance of Nitrites, in Muscle, Skeletal, Mitochondria (PMID 19730754)
- the compound inhibits the reaction [[Monocrotophos affects nitrate metabolic process] which results in increased abundance of Nitrites], in Muscle, Skeletal, Mitochondria (PMID 19730754)
- [bisphenol A co-treated with the compound] affects nitric oxide metabolic process, in Brain (PMID 32810514)
- [bisphenol A co-treated with the compound] affects nitric oxide metabolic process, in Eye (PMID 32172062)
- [[bisphenol A co-treated with the compound] affects nitric oxide metabolic process] which results in decreased abundance of Nitric Oxide, in Brain (PMID 32810514)

Compound: NG-Nitroarginine Methyl Ester (MeSH D019331)
